Organism: Homo sapiens
Source: CORUM
Purification: anti bait coimmunoprecipitation; cosedimentation through density gradient; chromatin immunoprecipitation assay
Reference: PMID 12913000

Subunits (3):
- NOTCH1 (notch receptor 1): Neurogenic locus notch homolog protein 1
- RBPJ (recombination signal binding protein for immunoglobulin kappa J region): Recombining binding protein suppressor of hairless
- YY1 (YY1 transcription factor): Transcriptional repressor protein YY1

Complex: YY1-Notch1-RBP-Jkappa complex
YY1 indirectly binds to CBF1-response element via association with the intracellular domain of Notch1 (N1IC). N1IC interacts directly with CBF1(RBP-Jkappa).
Functions: DNA binding; nucleus; Notch signaling pathway; positive regulation of DNA-templated transcription
